One subsystem of Published model iJS747, a genome-scale metabolic model of Geobacter sulfurreducens PCA: 2 reactions and 2 genes.
The model file names no subsystems; reactions are grouped by the subsystem or pathway that their identifiers have in BiGG, VMH, KEGG or MetaCyc, so a group may be only a fragment of its pathway.

1. 2C-methyl-D-erythritol 2,4 cyclodiphosphate dehydratase
   2mecdp + nadh → h2mb4p + h2o + nad  (cytoplasm)
   Genes: GSU1459

2. undecaprenyl-diphosphate synthase
   decdp + ipdp → ppi + udcpdp  (cytoplasm)
   Genes: GSU1917

Subsystem: Polyprenyl Metabolism